Regulon: SO4705 regulon
Organism: Shewanella baltica OS155
Source: RegPrecise 3
Regulator type: Transcription factor
Regulation mode: repressor
Size: 2 genes in 2 operons
Method: comparative genomics reconstruction; positions are relative to the first gene's start codon
Regulator family: XRE
Regulator locus tag: Sbal_0106
Regulog: SO4705 - Shewanellaceae

Regulated operons:
- SO4706. Site: TTGTAGTCAAAAAAAGACTAGACTACAA at -214 (score 7.3). Genes: SO4706 (Sbal_0105): Malate synthase-related protein.
- SO4705. Site: TTGTAGTCTAGTCTTTTTTTGACTACAA at -65 (score 7.3). Genes: SO4705 (Sbal_0106): transcriptional regulator, XRE family.
